Pathway: siroheme biosynthesis
Organism: Nitrosomonas europaea (strain ATCC 19718 / CIP 103999 / KCTC 2705 / NBRC 14298)

Class: Porphyrin-containing compound metabolism

Sub-pathway: precorrin-2 from uroporphyrinogen III
Step 1 of 1: Siroheme synthase, gene cysG (NE0532), UniProt Q820Q4, EC 2.1.1.107, 1.3.1.76, 4.99.1.4
  uroporphyrinogen III + 2 S-adenosyl-L-methionine = precorrin-2 + 2 S-adenosyl-L-homocysteine + H(+) [RHEA:32459]
  precorrin-2 + NAD(+) = sirohydrochlorin + NADH + 2 H(+) [RHEA:15613]
  siroheme + 2 H(+) = sirohydrochlorin + Fe(2+) [RHEA:24360]
  Evidence for the pathway: by sequence model

Sub-pathway: sirohydrochlorin from precorrin-2
Step 1 of 1: Siroheme synthase, gene cysG (NE0532), UniProt Q820Q4, EC 2.1.1.107, 1.3.1.76, 4.99.1.4
  uroporphyrinogen III + 2 S-adenosyl-L-methionine = precorrin-2 + 2 S-adenosyl-L-homocysteine + H(+) [RHEA:32459]
  precorrin-2 + NAD(+) = sirohydrochlorin + NADH + 2 H(+) [RHEA:15613]
  siroheme + 2 H(+) = sirohydrochlorin + Fe(2+) [RHEA:24360]
  Function: Multifunctional enzyme that catalyzes the SAM-dependent methylations of uroporphyrinogen III at position C-2 and C-7 to form precorrin-2 via precorrin-1. Then it catalyzes the NAD-dependent ring dehydrogenation of precorrin-2 to yield sirohydrochlorin. Finally, it catalyzes the ferrochelation of sirohydrochlorin to yield siroheme.
  Evidence for the pathway: by sequence model

Sub-pathway: siroheme from sirohydrochlorin
Step 1 of 1: Siroheme synthase, gene cysG (NE0532), UniProt Q820Q4, EC 2.1.1.107, 1.3.1.76, 4.99.1.4
  uroporphyrinogen III + 2 S-adenosyl-L-methionine = precorrin-2 + 2 S-adenosyl-L-homocysteine + H(+) [RHEA:32459]
  precorrin-2 + NAD(+) = sirohydrochlorin + NADH + 2 H(+) [RHEA:15613]
  siroheme + 2 H(+) = sirohydrochlorin + Fe(2+) [RHEA:24360]
  Evidence for the pathway: by sequence model
